trans-2'-Carboxybenzalpyruvate (cpd00937) in ModelSEED biochemistry

formula C11H6O5, charge -2, mass 218.0; SMILES O=C([O-])C(=O)/C=C/c1ccccc1C(=O)[O-]; InChIKey APKXMKWCGDBYNV-AATRIKPKSA-L

Synonyms: (3E)-4-(2-Carboxyphenyl)-2-oxobut-3-enoate; (3E)-4-(2-carboxyphenyl)-2-oxobut-3-enoate; (3Z)-4-(2-carboxyphenyl)-2-oxobut-3-enoate; 2'-carboxybenzalpyruvate

KEGG C01275; MetaCyc CPD-241

Formed in:
- O2 + 1-Hydroxy-2-naphthoate => H+ + trans-2'-Carboxybenzalpyruvate (rxn02482, EC 1.13.11.38)
Consumed in:
- H2O + trans-2'-Carboxybenzalpyruvate <=> Pyruvate + o-Formylbenzoic acid (rxn02481, EC 4.1.2.34)